MNXR143675: dimethyl sulfide:menaquinone oxidoreductase

Reaction: dimethyl sulfide (MNXM444) + Menaquinone (MNXM97071) + H2O (WATER) = Menaquinol (MNXM736184) + dimethyl sulfoxide (MNXM745)
Mass and charge balanced.
EC numbers: 1.8.5.3 (respiratory dimethylsulfoxide reductase)

The same reaction in each source database:
- KEGG R09501 (dimethyl sulfide:menaquinone oxidoreductase): Dimethyl sulfide + Menaquinone + H2O <=> Dimethyl sulfoxide + Menaquinol
